YGL204C (SGD:S000003172)
GO-CAM causal activity model. Organism: Saccharomyces cerevisiae S288C.

Annotated activities:
- YGL204C has no recorded biological process [no data found: GO_REF:0000015]
- YGL204C has no recorded molecular function [no data found: GO_REF:0000015]
Other statements:
- YGL204C (located in endoplasmic reticulum) [high throughput direct assay: PMID 26928762]